Organism: Homo sapiens

Complexes listed under this subunit:
- STAG2, [this subunit], CDCA5 [KEGG-MEDICUS]
- PDS5A, WAPL, STAG2, [this subunit], PDS5B [KEGG-MEDICUS]
- [this subunit] x2 [PDB; PDB:5qsm, PDB:5qsv, PDB:5qss, PDB:5qso, PDB:5qsr, PDB:5qsx, PDB:6r7o, PDB:5qst]
- Cohesin complex, incomplete (Stag3, Sycp3): SYCP3, STAG2, [this subunit], STAG3 [Compleat; PMID 15870106]
- Cohesin complex, incomplete (Stag3, Crest/Ss18I1): SS18L1, STAG2, [this subunit], STAG3 [Compleat; PMID 15870106]
- Cohesin complex, incomplete (Stag3, Scp1, Ss181): SS18L1, SYCP1, STAG2, [this subunit], STAG3 [Compleat; PMID 15870106]

Subunit: STAG1